Complex: MECOM-SUV39H1 complex
Species: Homo sapiens
Database: CORUM
Description: SUV39H1, through its SET domain, cooperates with MECOM in vivo and enhances the transcriptional repression activity of MECOM in a dose dependent manner.
Synonyms: EVI1-SUV39H1 complex
Functions: negative regulation of DNA-templated transcription; histone H3K9 methyltransferase activity
Cell line: phoenix E cells
Purification: anti tag coimmunoprecipitation; fluorescence microscopy
Reference: PMID 18619962

Subunits (2):
- SUV39H1 (SUV39H1 histone lysine methyltransferase): Histone-lysine N-methyltransferase SUV39H1
- MECOM (MDS1 and EVI1 complex locus): Histone-lysine N-methyltransferase MECOM
